Published model iCB925: Purine synthesis
Organism: an organism that the file does not name
3 reactions and 3 genes.
The model file names no subsystems; reactions are grouped by the subsystem or pathway that their identifiers have in BiGG, VMH, KEGG or MetaCyc, so a group may be only a fragment of its pathway.

- 5aizc + h <-> air + co2 in the cytoplasm. AIRC, encoded by Cbei_1054.
- atp + gly + pram -> adp + gar + h + pi in the cytoplasm. PRAGS, encoded by Cbei_1060.
- 5aizc + asp-L + atp <-> 25aics + adp + h + pi in the cytoplasm. PRASCS, encoded by Cbei_1055.